Cinnamon extract improves abnormalities in glucose tolerance by decreasing Acyl-CoA synthetase long-chain family 1 expression in adipocytes
Cinnamon extract improves abnormalities in glucose tolerance by decreasing Acyl-CoA synthetase long-chain family 1 expression in adipocytes. Tsubame Nishikai-Shen, et al. Sci Rep. 2022;12:12574. PMC9307619, F6

Outline of the mechanisms for the stimulation of glucose metabolism by cinnamon. Using 3T3-L1 adipocytes, we demonstrated that CE downregulates ACSL1 to activate the AMPK signaling pathway that stimulates glucose uptake and suppresses lipogenesis.
